Pathway figure: Transmission of Metabolic Dysfunction Across Generations
Paper: Transmission of Metabolic Dysfunction Across Generations. Kathleen Jaeger, et al. Physiology (Bethesda). 2017 Jan;32(1):51-59. PMC5338595, F2

Caption: Metabolic influence of oxidative stress on DNA and histone methylationTo maintain the correct amount of S-adenosylmethionine (SAM), the main substrate used by DNA methyltransferases (DNMTs) and histone methyltransferases (HMTs), homocysteine (Hcy) produced by methylation reactions must be recycled for continuous synthesis of SAM. This occurs through interplay between the folate and methionine cycles. An excess of reactive oxygen species (ROS) can inhibit methyl adenosyltransferase and increase demand for reduced glutathione produced in the transsulfuration pathway that competes for homocysteine, limiting Hcy entry into the methionine cycle. Note that several reactions implicated directly and indirectly in the synthesis of SAM require micronutrients as enzyme cofactors (arrow dashed lines). 5-CH3THF, methyl-tetrahydrofolate; aKG, alfa-ketogluta-rate; CH2THF, methylene-tetrahydrofolate; Cys, cysteine; DHF, dihydrofolate; DMG, di-methylglyoxime; DNMTs, DNA methyltrans-ferase; GSSG, glutathione oxidized; MAT, S-methionine adenosyltransferase; Met, methionine; MTHR, methylene-tetrahydrofolate reductase; MTR, 5-methyltetrahydrofolate-homocysteine methyltransferase; SAH, S-adenosylhomo-cysteine; THF, tetrahydrofolate.
